DUSP6 mutation
KEGG variant 1848v1, Homo sapiens
Type: Loss of function
Gene: DUSP6  dual specificity protein phosphatase 6 isoform a

Variations
mutations; OmimVar: 602748

Networks
MAPK signaling (nt06526)

Diseases
Hypogonadotropic hypogonadism (H00255)

References
Miraoui H et al. Mutations in FGF17, IL17RD, DUSP6, SPRY4, and FLRT3 are identified in individuals with congenital hypogonadotropic hypogonadism. Am J Hum Genet 92:725-43 (2013) doi:10.1016/j.ajhg.2013.04.008
